Organism: Clostridium beijerinckii (strain ATCC 51743 / NCIMB 8052) (Clostridium acetobutylicum)

Member: L-rhamnose mutarotase, gene rhaM (Cbei_0452), UniProt A6LQL0, EC 5.1.3.32
  alpha-L-rhamnose = beta-L-rhamnose [RHEA:25584]
  Location: Cytoplasm
  Function: Involved in the anomeric conversion of L-rhamnose.
  Evidence for the pathway: by sequence model

Pathway: L-rhamnose metabolism (carbohydrate metabolism) in Clostridium beijerinckii (strain ATCC 51743 / NCIMB 8052) (Clostridium acetobutylicum).
